Tricarboxylic acid cycle in Bordetella parapertussis (strain 12822 / ATCC BAA-587 / NCTC 13253)

Class: Carbohydrate metabolism

Sub-pathway: (S)-malate from fumarate
Step 1 of 1: Fumarate hydratase class II, gene fumC (BPP3619), UniProt Q7W4N9, EC 4.2.1.2
  (S)-malate = fumarate + H2O [RHEA:12460]
  Location: Cytoplasm
  Evidence for the pathway: by sequence model

Sub-pathway: succinate from succinyl-CoA (ligase route)
Step 1 of 1: Succinate--CoA ligase [ADP-forming] subunit beta, gene sucC (BPP2638), UniProt Q7W789, EC 6.2.1.5
  succinyl-CoA + ADP + phosphate => succinate + ATP + CoA [RHEA:17661]
  succinyl-CoA + GDP + phosphate => GTP + succinate + CoA [RHEA:22120]
  Cofactors: Mg(2+)
  Function: Succinyl-CoA synthetase functions in the citric acid cycle (TCA), coupling the hydrolysis of succinyl-CoA to the synthesis of either ATP or GTP and thus represents the only step of substrate-level phosphorylation in the TCA. The beta subunit provides nucleotide specificity of the enzyme and binds the substrate succinate, while the binding sites for coenzyme A and phosphate are found in the alpha subunit.
  Evidence for the pathway: by sequence model
